MNXR99486: FMN dependent monooxygenase ethanesulfonate

Reaction: FMN (MNXM1364147) + sulfite (MNXM726339) + acetaldehyde (MNXM75) + H2O (WATER) = Flavin mononucleotide reduced (MNXM162674) + ethane-1-sulfonate (MNXM7343) + O2 (MNXM735438)
Not balanced or not checked.

The same reaction in each source database:
- BiGG FDMO1 (FMN dependent monooxygenase ethanesulfonate): Acetaldehyde + FMN C17H19N4O9P + H+ + H2O H2O + Sulfite = O2 O2 + Ethanesulfonate C2H5O3S + Flavin mononucleotide reduced C17H21N4O9P
